Reaction: H+ + NADPH + O2 + 9-Hydroxybenzo[a]pyrene <-> H2O + NADP+ + 9-Hydroxybenzo[a]pyrene-4,5-oxide (SABIO-RK)
Pathways: Metabolism of xenobiotics by cytochrome P450
KEGG Reaction: R07087